Aceclidine (USAN/INN)
KEGG drug D02750
Also called: Glaucostat (TN)

Properties
  Formula: C9H15NO2
  Exact mass: 169.1103
  Mol weight: 169.22

Efficacy
  Antihypertensive (intraocular), Miotic, Muscarinic acetylcholine receptor agonist

Targets
  CHRM1

Pathways of the targets
  Neuroactive ligand-receptor interaction (hsa04080)
  Cholinergic synapse (hsa04725)

Class
  Neuropsychiatric agent
  DG01490  Muscarinic cholinergic receptor agonist
  Ophthalmic agent
  DG03201  Intraocular pressure lowering agent

Classification
  Anatomical Therapeutic Chemical (ATC) classification > S SENSORY ORGANS > S01 OPHTHALMOLOGICALS > S01E ANTIGLAUCOMA PREPARATIONS AND MIOTICS > S01EB Parasympathomimetics > S01EB08 Aceclidine
  Drug groups > Neuropsychiatric agent > DG01490  Muscarinic cholinergic receptor agonist > DG03358  Aceclidine
  Drug groups > Ophthalmic agent > DG03201  Intraocular pressure lowering agent
  Target-based classification of drugs > G Protein-coupled receptors > Rhodopsin family > Acetylcholine (muscarinic) > CHRM1

Comment
  Treatment of narrow angle glaucoma
  ATC code: S01EB08
  Chemical structure group: DG03358
  Product (DG03358): D13152<US>

Cross-references
  CAS: 827-61-2
  PubChem: 17396908
  LigandBox: D02750
  J-GLOBAL: J48.379F
